Relations of Homo sapiens ARHGAP40 in Comparative Toxicogenomics Database, through Pathway Commons
Gene-to-gene relations here were derived automatically, often by joining two papers through a shared chemical. They need not mean that one gene acts on the other.

ARHGAP40 has its expression controlled by TGFB1 [PMID 30165855].
ARHGAP40 is affected by 17beta-estradiol [PMID 30165855]; N(alpha)-methyl-L-tryptophan [PMID 31054353]; aristolochic acid A [PMID 33212167]; benzo[a]pyrene [PMID 27901495]; bisphenol A [PMID 25181051, 31715268]; ethylparaben [PMID 37690743]; gold molecular entity [PMID 34973136]; hydralazine [PMID 17183730]; leflunomide [PMID 28988120]; paracetamol [PMID 26690555]; tris(2-butoxyethyl) phosphate [PMID 29024780]; urethane [PMID 28818685]; valproic acid [PMID 17183730].